IFNA16
Organism: Homo sapiens
Identifier: P05015
Protein name: Interferon alpha-16

Regulation collected from pathway and interaction resources:
Signalling regulators without a cited paper, each activates IFNA16: IRF7 [Wang]
IRF7 (Interferon regulatory factor 7) induces transcription of IFNA16 [CytReg; PMID 19349300]

Intercellular roles and location: extracellular, ligand, secreted